# C7a-C7x:O7a+*-*+O7x:C2c+O6a-C2y+O6a; O1a-O7x:*-C7x:C1b-C1x
KEGG reaction class RC03164 (atom-type changes at the reaction centre, the different atoms and the matched atoms)

Substrate-product pairs
  6-Tuliposide A / Tulipalin A
  6-Tuliposide B / Tulipalin B

Reactions
  6-Tuliposide A <=> Tulipalin A + D-Glucose (R10494)
  6-Tuliposide B <=> Tulipalin B + D-Glucose (R11215)
